# Hpx
Organism: Mus musculus
Protein name: Hemopexin

Receptors in cell-cell communication lists:
- Lrp1 (Prolow-density lipoprotein receptor-related protein 1): listed by CellTalkDB, ConnectomeDB2025, LIANA mouse consensus; inferred from the human pair; PMID 31078524, 15947085
- A0A0R4J0I9: listed by OmniPath ligrecextra; PMID 31078524, 15947085